Pathway: alpha-ribazole biosynthesis
Organism: Vibrio atlanticus (strain LGP32) (Vibrio splendidus (strain Mel32))

Class: Nucleoside biosynthesis

Sub-pathway: alpha-ribazole from 5,6-dimethylbenzimidazole
Step 1 of 2: Nicotinate-nucleotide--dimethylbenzimidazole phosphoribosyltransferase, gene cobT (VS_1702), UniProt B7VPD7, EC 2.4.2.21
  5,6-dimethylbenzimidazole + nicotinate beta-D-ribonucleotide = alpha-ribazole 5'-phosphate + nicotinate + H(+) [RHEA:11196]
  Function: Catalyzes the synthesis of alpha-ribazole-5'-phosphate from nicotinate mononucleotide (NAMN) and 5,6-dimethylbenzimidazole (DMB).
  Evidence for the pathway: by sequence model
